# Morin
KEGG compound C10105
Also called: 3,5,7,2',4'-Pentahydroxyflavone; C.I.Natural Yellow 8

## Properties
- Formula: C15H10O7
- Exact mass: 302.0427
- Mol weight: 302.23

## Classification
- Lipids > PK  Polyketides > PK12 Flavonoids > PK1211 Flavones and Flavonols
- Phytochemical compounds > Flavonoids > Flavonoids > Flavonols

## Cross-references
- CAS: 480-16-0
- PubChem: 12291
- ChEBI: 75092
- LIPIDMAPS: LMPK12112517
- KNApSAcK: C00004624
- PDB-CCD: MRI[PDBj]
- J-GLOBAL: J1.542C
